Reaction class: C1y-C8x:O1a-*:C1y+C8y-C8x+C8y; C1y-C8x:O1a-*:C1y+C8y-C8x+C8y
KEGG reaction class RC02453 (atom-type changes at the reaction centre, the different atoms and the matched atoms)

## Substrate-product pairs
Benzo[a]pyrene / Benzo[a]pyrene-cis-4,5-dihydrodiol
Benzo[a]pyrene / Benzo[a]pyrene-cis-11,12-dihydrodiol
Pyrene / cis-4,5-Dihydroxy-4,5-dihydropyrene

## Reactions
Pyrene + Oxygen <=> cis-4,5-Dihydroxy-4,5-dihydropyrene (R09161)
Benzo[a]pyrene + Oxygen + NADH + H+ <=> Benzo[a]pyrene-cis-4,5-dihydrodiol + NAD+ (R09204)
Benzo[a]pyrene + NADH + H+ + Oxygen <=> Benzo[a]pyrene-cis-11,12-dihydrodiol + NAD+ (R09209)

## Pathways
Polycyclic aromatic hydrocarbon degradation (rn00624)
Microbial metabolism in diverse environments (rn01120)
